vinclozolin (part 2 of 4)
Rattus norvegicus, Comparative Toxicogenomics Database, MeSH C025643

- Mob3a, Mon1b, Morn4, Mpdu1, Mrap, Mrpl36, Mrps18a, Msmo1, Mvd, Myl12b, Myo18a, Nadk, Nampt, Ndrg2, Nectin2, Nherf1, Nit1, Npdc1, Nradd, Nsdhl, Nubp2, Nxn, P2ry14, Padi2, Pafah2, Pam16, Parp12, Pcolce, Pcyox1l, Pde6d, Pepd, Pex6, Pgap6, Phlda3, Pigs, Pkia, Plb1, Plekhb2, Plekhm1, Plpp1, Pnpla2, Pold4, Ppa2, Prdx3, Prdx5, Prdx6, Prr13, Psap, Psmb10, Psmb8, Ptrh2, Pwp2, Pyroxd2, Qsox2, Rab31, Rab33a, Rab5c, Rai2, Rbm47, Renbp, Rhbdf1, Rhoj, Riox1, Rpsa, RT1-A1, RT1-CE15, RT1-DMa, RT1-DMb, Sc5d, Scap, Scd, Sdc1, Selenbp1, Sesn1, Sfxn1, Sh3bgrl3, Sigmar1, Sirt7, Slc1a3, Slc25a1, Slc27a1, Slc27a3, Slc35f6, Slc35g1, Slc36a1, Slc39a6, Slc7a4, Slfn2, Smim3, Smpd1, Smyd2, Sod2, Sord, Sphk1, Spryd4, Sptlc1, Sqle, Srebf2, Ssu72, Stard4, Stat1, Stat5b, Stat6, Stimate, Sumf1, Syngr1, Tagln, Tap1, Tax1bp3, Tbc1d25, Tcf20, Timp1, Tm7sf2, Tmem126b, Tmem147, Tmem150c, Tmem19, Tmem205, Tmem254, Tmem86a, Tmt1a, Tns3, Tns4, Tpm2, Trappc6a, Tst, Tstd3, Tubb6, Unc93b1, Vat1, Vps28, Vwa5a, Wdr45, Wdr46, Wdr6, Wdr77, Wfs1, Whr1, Wls, Xkr8, Xpnpep2, Yars1, Ywhab, Zdhhc9 (PMID 22570695)
- Abcc1, Abhd14a, Abtb3, Actr3, Afdn, Agtr2, Aldh1b1, Anapc4, Angel1, Arhgap32, Arhgef9, Atp1b2, Atp2b1, Atp2b3, Atp7b, Atxn2l, Bsn, C1h15orf40, C1qtnf12, Camk2d, Capn8, Cdh1, Cenpt, Cep295, Cfap77, Chmp1b, Chst2, Cldn11, Clec14a, Clec16a, Clpb, Cmip, Cnp, Col2a1, Cpa1, Cul5, Cxcr4, Cyp26b1, Ddt, Ddx42, Depdc5, Dlc1, Dlgap4, Dnm2, Dpf1, Dusp15, Dxo, Ecpas, Ednra, Drc8, Eif3a, Eif4g1, Cela3b, Eprs1, Esf1, Espn, F8, Fcrla, Gata4, Gca, Gnptab, Gsta4, Gtf2h2, Hic2, Ifnar1, Insl3, Ipo5, Klhdc3, Lama1, Lin28a, Lratd1, Lrfn3, Manba, Map4k4, Mapk1ip1l, Mdm4, Mdn1, Meg3, Mrpl14, Mto1, Mtus1, Mybphl, Myl9, Nckipsd, Ncor1, Necap1, Nedd9, Nemf, Ngfr, Nid1, Npr1, Nup210, Nup58, Opa3, Pdgfrb, Pgm1, Plekha4, Pnisr, Poll, Prlr, Prpf4b, Prr12, Prrc2a, Ptpn6, Ptprn2, Ptprv, R3hdm2, Radil, Ramac, Rap1gap, Rbbp6, Rbm19, Rbm5, Rbm7, Reep6, Rhbdl3, Rpp25, Rprml, RT1-Bb, Rtel1, Rttn, Sap30l, Scarb1, Sf3b1, Slc30a2, Slc33a1, Slc45a4, Sltm, Slu7, Smc4, Soat1, Sox7, Specc1l, Spock2, Spon1, Srrm2, Ssr1, Star, Stc1, Susd3, Sv2b, Synj2bp, Taok2, Tas1r2, Terf2, Thbd, Thnsl1, Thoc2, Thra, Tia1 (PMID 20566332)
- Tiam1, Tmem178a, Tmem268, Tnks2, Tnnt2, Tnrc6a, Trmt6, Tp53i11, Ube2t, Unc5b, Uqcrc2, Wbp1l, Wdr75, Wipf3, Wnt6, Xrn2, Zbtb43, Zfp212, Zfp260, Zfp292, Zfp346, Zfp68, Zmynd8 (PMID 20566332)
- Actr10, Adipoq, Adipor2, Agpat5, Ahsg, Aida, Aldh9a1, Ambp, Arf6, Arhgap23, Arl5a, Ascl1, Atp1b3, Aven, B3galt6, Bfsp1, C10h17orf58, C12h12orf76, Ccdc106, Ccdc32, Ccdc86, Ccne2, Cd3d, Cd80, Cdh19, Cdkn2c, Cenpp, Cfd, Cinp, Cisd2, Cmc1, Cmklr1, Bloc1s4, Cops3, Coq3, Coq8a, Cyfip2, Dcun1d2, Ddx25, Dhx32, Dlx1, Dppa5al1, Dusp6, Dynlt3, Echdc1, Erc2, Erlec1, Etfrf1, Fabp9, Fam178b, Fam43a, Faul2, Fbxl20, Fez2, Fkrp, Gdap1l1, Get1, Gls2, Gna13, Gper1, Gpm6a, Gtsf1, Gzma, Hand2, Hdac8, Hdc, Hfm1, Hhipl1, Hsf3, Inf2, Itih2, Jund, Kctd18, Kctd21, Ky, Lactb2, Lgals2, Lin37, Lpcat1, Lrrc57, Lsm5, Ly75, Macir, Mapkap1, Mcm9, Mcoln1, Mcrip2, Med4, Moap1, Moxd1, Mpc1, Mrpl40, Mrpl48, Mrps14, Mthfd1l, Mthfd2l, Myo1d, Narf, Ndrg4, Nobox, Nol7, Nt5dc3, Or10ak14, Or2ak5e, P2ry12, Pcdh15, Pgrmc2, Phf7, Phospho2, Pla2g2c, Polr2d, Ppp1r1c, Prkab1, Ptpdc1, Rab3a, Rab8b, Rasa3, Rbp4, Rlim, Rnase4, Rnd2, Rnf103, Rp9, Rps12, Rps24l3, Rsl24d1, Rwdd4, Sart1, Sdr39u1, Sema4b, Mnmip1, Shank1, Sike1, Slc25a10, Slc25a32, Slc35f2, Slc41a2, Sparcl1, St3gal5, Strap, Sult2b1, Surf1, Sys1, Taf7, Tars3, Tdrd12, Ten1, Tex101, Timm8a2, Tle6 (PMID 23869203)
- Tmem116, Tmem126a, Topors, Tpgs2, Trappc14, Trappc2, Tyw2, Trpc6, Ttc19, Twf1, Txnl1, Ube2v2, Upk3b, Uxs1, Vps33b, Vps53, Wdr53, Yju2b (PMID 23869203)
- Abce1, Acbd5, Acss3, Actr6, Adam10, Ap3m1, Armcx3, Atf2, Atp11c, Atp8b2, Aurkc, Brix1, C1d, Card6, Ccdc59, Ccdc82, Ccn1, Ccnh, Ccnt2, Cebpz, Chd2, Clk1, Cp, Crbn, Crebzf, Dcp2, Dcun1d1, Dennd2c, Dhx15, Dis3, Dnaja1, Dusp10, Eef2k, Efhd2, Eif1ax, Eif2s2, Eif5a2, Eif5b, Erbb4, Exoc3l1, F3, Fam169a, Fastkd2, Faxdc2, Fbn1, Fgd4, Fkbp15, Fmnl2, Gadd45g, Golim4, Gpatch8, Gpd2, Hells, Hif1a, Hmcn1, Hmgn5, Hnrnpa2b1, Hs6st1, Hsp90aa1, Htatsf1, Ice2, Il13ra1, Ireb2, Jak2, Junb, Klhl9, Knl1, L3mbtl3, Lair1, Larp4, Lims1, Luzp1, Lysmd3, Map2k4, Mdh1b, Med13, Slc71a2, Mir99a, Mospd1, Nek1, Nipsnap3a, Npat, Nppc, Or4k48, Pals1, Pde1a, Pggt1b, Pih1d2, Pik3ca, Pim1, Plag1, Plcl1, Pmaip1, Pot1b, Ppwd1, Prkaa2, Ptges3l1, Ptprg, Purg, Rbbp8, Rgs22, Riok2, Rlig1, Rnf111, Ro60, Rock2, Rora, Rps4x, Rsl1, Sarnp, Scml2, Septin11, Sgcb, Slc25a36, Slc25a40, Smim15, Sp3, Stag1, Stxbp6, Svil, Tbc1d8b, Tceanc, Tec, Tenm4, Tmed5, Usp37, Vps41, Washc4, Xlr3a, Zbtb10, Zc2hc1a, Zc3h11a, Zfp157, Zfp322a, Zfp330, Zfp347, Zfx, Zscan26 (PMID 23555832)
- Akap5, Akr1b7, Ankdd1a, Ark2n, Baz1b, Bfar, Bhlhe41, Bmp5, Bphl, C10h16orf89, C1qbp, C1ql3, Camk1d, Ccdc34, Ccl27, Cerkl, Chchd2, Chchd6, Chmp1b2, Clxn, Dgkh, Dnajc8, Egln2, Epha5, Fgfr1, Gpc4, Haus6, Kbtbd11, Klhl12, Klra5, Kng1, Krt83, Lrp12, Ly6i, Lzts3, Mrgprb5, Ndufa1, Nhp2, Npas4, Nrip3, Ntmt1, Olr703, Or14a257b, Or2t29, Or5k15, Or6c219, Or7g34, Or8b43b, Or8g50, Pcdh8, Pcdhb19, Plekho2, Pno1, Pop5, Pth, Rab40b, Rcn3, Retsat, Rimbp2, Rpl36, Scg3, Scube1, Selenoh, Selenow, Slc8a2, Slpi-ps1, Smad1, Smpdl3b, Snx11, Spag6, Stac2, Taar8a, Tigar, Tmem60, Top1mt, Tpte2, Tspan17, Ube2n, Ugt2b34, Utp11, Utp18, Utp3, Wbp2 (PMID 22615374)
- Cd40lg, Cxcr1, Cxcr2, Il1a, Il1b, Il6r, Il6st, Il9, Il9r, Itgam, Mif, Nos2, Rac1, Tgfb1, Tlr1, Tlr2, Tlr3, Tlr4, Tlr5, Tlr6, Tlr9, Tnf, Tnfrsf1a, Tnfrsf1b, Tnfsf4 (PMID 18629315)
- Abcb4, Adora2b, Ak3, Ar, Dbh, Drd4, Gnb3, Itpr1, Krt18, Mapk1, Nat2, Ncan, Nr3c1, Pdcd2, Prkcg, Pten, Rab4b, Sult1b1, Tuba1a (PMID 15686871)
- Actn2, Casq1, Ckm, Cldn1, Csn2, Fabp3, Fhl1, Krt17, Lipa, Mylk2, Pfkfb3, Ppp1r3a, Pvalb, Pygm, Sprr1a, Tnni2, Wap (PMID 23160963)
- Btg2, Ddit4, Dusp1, Egr2, Enc1, Endod1, Fos, Fosb, Fyb2, Jun, Mid1ip1 (PMID 30207508)
- Chd6, H4c8, Pcgf2, Prmt3, Smarca2 (PMID 18042343)
- Cga, Esr1, Esr2, Gnrhr (PMID 17980475)
- Cyp11a1, Cyp17a1, Fshb, Lhb (PMID 14967917)
- Egf, Oprpn, Pgr (PMID 29863768)
- Ccnd1, Gstp1 (PMID 18220299)
- Cyp19a1, UGT2B17 (PMID 22285353)
- Dnmt3a, Dnmt3b (PMID 20056826)
- Clu (PMID 12563111)
- Cyp3a23-3a1 (PMID 14613717)
- Oprpn (PMID 23410115)

Vinclozolin affects the expression of mRNA:
- Aak1, Abca3, Abcc10, Abhd8, Abi1, Abi3bp, Acbd3, Ace, Acer2, Acin1, Acsf3, Acsl1, Acsl5, Acta2, Actb, Actr1a, Actr2, Acvr1c, Acvrl1, Adam17, Adam8, Add1, Add3, Adgrf5, Adgrl1, Adgrl4, Adnp, Adpgk, Aebp1, Aff4, Agap1, Agap3, Ager, Agpat1, Agtpbp1, Ahctf1, Ahdc1, Ahnak, Ajap1, Ajuba, Ak1, Akap13, Akap5, Akr1c8, Alas2, Aldh1a1, Aldh1a2, Aldh2, Aldh6a1, Aldh9a1, Alox5ap, Amer2, Amotl1, Amotl2, Angel1, Angpt1, Ank3, Ankrd13c, Ankrd33b, Ankrd52, Anks1b, Ano3, Anp32a, Anp32e, Anpep, Anxa1, Anxa2, Anxa4, Anxa5, Anxa8, Aoc3, Ap1s1, Ap2b1, Apbb1ip, Apc, Api5, Apln, App, Appl1, Aqp1, Aqp4, Aqp5, Aqp9, Arc, Arcn1, Arg2, Arhgap1, Arhgap32, Arhgap5, Arhgdib, Arhgef26, Arhgef28, Arid2, Arid4a, Arid4b, Arl4d, Arrdc3, Arsb, Ash1l, Asic1, Asic2, Atg12, Atp1a1, Atp1a3, Atp1b2, Atp2a2, Atp2b1, Atp6ap1l, Atp6v0a2, Atp6v1a, Atp6v1b2, Atp6v1c2, Atrx, Auts2, Aven, B3gat1, B4galnt4, Bace1, Bag2, Bag3, Basp1, Bcdin3d, Bcl11b, Bcor, Bcr, Bdnf, Bend7, Cfb, Bgn, Bhlhe40, Syt17, Blcap, Bmp4, Bmpr2, Boc, Borcs7, Bpifa1, Bpnt2, Brd10, Brd2, Brd3, Brd4, Brinp2, Bst2, Btg2, C13h1orf115, C13h1orf21, C19h1orf198, C1ql3, C2cd2l (PMID 19015723)
- C5h1orf216, C7, Ca3, Cabcoco1, Cacna2d3, Cacnb1, Cacng3, Cacng8, Cadm3, Calcrl, Camk2a, Camk2b, Camk2d, Camk2g, Camk2n1, Canx, Cap1, Cap2, Caprin1, Ca11, Casp1, Cav1, Cav2, Cavin1, Cavin2, Cbfa2t3, Ccar1, Ccdc174, Ccdc80, Ccdc88a, Ccl5, Ccl6, Ccn2, Ccnd1, Ccnd2, Ccnd3, Cct6a, Cd2bp2, Cd300c, Cd47, Cd74, Cd99, Cdc14a, Cdc42bpb, Cdc42ep3, Cdc42se1, Cdc73, Cdh1, Cdh11, Cdh13, Cdh2, Cdh22, Cdh5, Cdip1, Cdk13, Cdk19, Cdkn1c, Cebpb, Celf1, Celf2, Celf4, Ces1d, Cfap144, Cflar, Chd1, Chd2, Chia, Chl1, Chst2, Cit, Ckmt1, Cldn18, Cldn5, Clec14a, Clec2g, Clec7a, Clic2, Clic3, Clstn2, Ift38, Cmip, Cmtm6, Cnbd2, Cngb1, Cnksr2, Cnot9, Cntn1, Coa5, Col12a1, Col3a1, Col4a1, Col4a5, Col5a2, Col6a1, Col6a3, Colec12, Comt, Copz1, Coro1c, Cotl1, Cplx1, Cplx2, Cpne8, Cracr2b, Crem, Crip1, Crlf1, Crygs, Cs, Csnk1a1, Csnk1d, Csnk1g3, Csnk2a1, Csnk2a2, Cspg5, Csrnp3, Ctla2a, Ctnnb1, Ctsc, Ctsh, Cttn, Cttnbp2nl, Cxcl12, Cxcl16, Cxcr4, Cxxc5, Cyb561a3, Cyb5r3, Cybb, Cybrd1, Cyp27a1, Cyp2b2, Cyp2f4, Cyp4b1, Cyp51, Cyyr1, Dab2, Dag1, Dapk1, Dazap2, Dbn1, Dcn, Dcps, Dctn3, Ddb1, Ddx17, Ddx24, Ddx3x, Ddx6, Defb3 (PMID 19015723)
- Dennd1b, Dennd3, Derl1, Desi2, Dgkg, Dguok, Dhx36, Dip2b, Dlg4, Dlgap1, Dlgap4, Dmtf1, Dmxl1, Dnaja4, Dnajb1, Dnajb6, Dnajc1, Dnajc7, Dnal1, Dnd1, Dpp4, Dpt, Dpy19l1, Dpysl4, Dram1, Dsp, Dst, Dstn, Dtna, Dusp1, Dusp3, Dusp6, Dynlrb2, Dyrk2, Ebf1, Ecm1, Ednra, Efcab14, Efna1, Efnb2, Egfl6, Egfl7, Egr2, Egr4, Ehd2, Ehd4, Eif2s3, Eif4a1, Eif4e3, Eif4ebp2, Eif4g2, Eif4h, Eif5, Eif5a, Eif5b, Elavl1, Elavl2, Elf1, Elfn2, Elk3, Elovl6, Emcn, Eml1, Eml2, Eml4, Emp1, Emp2, Enc1, Eng, Enpep, Ensa, Entrep1, Epas1, Epb41l2, Epb41l3, Epb41l4a, Epc2, Epcam, Epha4, Epha5, Epha8, Ephx1, Epn2, Eprs1, Eps8l2, Erg, Erh, Esf1, Esrrg, Etaa1, Etf1, Etnk1, Ets1, Etv1, Ezr, F11r, F3, Faim2, Fam111a, Fam81a, Farp1, Fbn1, Fbxo9, Fbxw2, Fgd5, Fgf1, Fgg, Fgl2, Fhl1, Fhod1, Fktn, Flna, Flnb, Flt1, Flywch1, Fmo1, Fmo2, Fn1, Fndc3b, Fos, Foxa1, Foxo1, Frmd8, Ftl1, Fubp1, Fubp3, Fxyd3, Fyn, Fyttd1, Gabarapl1, Gadd45b, Galm, Gapdh, Gapvd1, Gas6, Gata2, Gata6, Gda, Gdf1, Get1, Get3, Gga3, Ggta1, Gigyf1, Gimap5, Gipc2, Gja1, Gja4, Gja5, Gla (PMID 19015723)
- Glcci1, Glipr1, Glrx2, Gls, Glul, Gm2a, Gmfg, Gmps, Gnao1, Gnb1, Gnb2, Gng11, Gnptg, Golph3, Got1, Gpatch4, Gpbp1, Gpbp1l1, Gpc3, Gpd1, Gpd2, Gpnmb, Ackr5, Gprc5a, Gpt2, Gpx1, Gpx2, Gpx3, Gramd2b, Grhl1, Gria2, Gria3, Grik2, Grip1, Grk2, Gsk3b, Gsn, Gstm2, Gtf2i, Gypc, Hba-a1, Hdac4, Heca, Hectd1, Hes1, Higd1b, Hip1, Hipk2, Hk1, Hmgb2, Hnrnpa2b1, Hnrnpa3, Hnrnpu, Hnrnpul1, Homer1, Hook3, Hopx, Hoxa5, Hpcal4, Hs2st1, Hsd11b1, Hsdl2, Hsp90aa1, Hsp90ab1, Hspa1a, Hspa2, Hspa4, Hspb1, Htt, Hycc2, Ibtk, Icam1, Icam2, Icam5, Id1, Id4, Ier2, Ifi27, Ifitm3, Igf1, Igf2, Igfbp7, Igsf7l1, Igtp, Il13ra1, Il17ra, Il18, Il33, Il6st, Impact, Ina, Ing3, Inmt, Insyn1, Ints10, Iqgap1, Irf7, Irx1, Irx3, Ifi27l2a, Itga1, Itga6, Itgal, Itgb1, Itgb2, Itgb6, Jun, Junb, Kalrn, Kat6b, Kcnj16, Kcnk15, Kcnma1, Kdm5b, Kdm6b, Kdr, Khdrbs1, Khsrp, Kidins220, Kif1b, Kif3a, Kif5a, Kif5b, Kirrel3, Kit, Klf2, Klf4, Klf5, Klf6, Klhl24, Klhl42, Kmt2a, Kmt2e, Krt18, Krt19, Krt7, Krt8, Lamb2, Lamb3, Lamc2, Lamp3, Laptm5, Larp4b, Lcn2, Lcp1, Lgals3, Lgals3bp, Lgalsl, Liat1, Lims2 (PMID 19015723)
- Lingo1, Lmcd1, Lmo3, Lmo7, Loxl1, Lpcat1, Lpl, Lrp6, Lrrc10b, Lrrc4c, Lrrc8b, Lrrfip1, Lrrtm3, Lsg1, Lta4h, Ltbp1, Ltbp4, Ltbr, Luc7l3, Lurap1l, Luzp2, Lysmd3, Lyz2, Macrod1, Macroh2a1, Magt1, Map1b, Map2k3, Map4, Map4k4, Map7d2, Mapk1, Mapk3, Mapk10, Mapk1ip1l, Mapk8ip1, Mapk8ip3, Mapk9, Mapre1, Marveld1, Mast4, Mbnl2, Mbp, Mcf2l, Mcl1, Mecom, Med1, Med13l, Mef2a, Mef2c, Met, Metap1, Mettl23, Mfap4, Mfap5, Mfhas1, Mga, Mgll, Mgp, Mgst1, Mgst2, Mia2, Mical2, Minar2, Mindy2, Mob1a, Mobp, Mog, Mpv17l, Mrc1, Myl12b, Msi2, Msl1, Msn, Mta1, Mtg2, Mtpn, Muc1, Muc5b, Mvp, Mxd4, Mxi1, Mxra8, Myadm, Mycl, Myh11, Myh14, Myh6, Myh9, Myl7, Myl9, Mylk, Myo1c, Myo5c, Myof, Naa15, Naaa, Nab1, Napg, Napsa, Ncald, Ncor1, Ncs1, Ndp, Necap1, Nectin3, Nedd4, Nedd9, Negr1, Nek7, Net1, Neto1, Neurod2, Nfe2l2, Nfia, Nfib, Nfix, Nfkbia, Nfyc, Nherf2, Niban2, Nid1, Nipal2, Nipbl, Nisch, Nkain3, Nkiras1, Nkx2-1, Nlk, Nmt2, Nol6, Nolc1, Nono, Nos1ap, Notch1, Npat, Npc2, Nr1h2, Nr2f2, Nr2f6, Nr4a1, Nr4a2, Nr4a3, Nrp1, Nrp2, Nrxn1, Nrxn3, Nsd3, Nsf, Nsmf, Ntm (PMID 19015723)
- Ntrk2, Nucb2, Nucks1, Nudcd1, Numa1, Oaz2, Ociad1, Ogn, Opa1, Opalin, Opcml, Oprl1, Osbp2, Osbpl1a, Osbpl5, Osgepl1, Otub1, Pabpn1, Pacsin1, Pafah1b1, Paip1, Pak1ip1, Pak3, Pak4, Pals1, Pals2, Papola, Pard6b, Parva, Pcdh7, Pcgf5, Pcmtd2, Pcyt1b, Pdcd6ip, Pde10a, Pde4b, Pde4dip, Pdgfa, Pdlim1, Pdpn, Pf4, Pfdn6, Pgrmc2, Phactr2, Phf20l1, Phip, Pi4k2b, Piezo1, Pik3ap1, Pik3c2a, Pik3r2, Pip4k2a, Pip5k1a, Pkia, Pla1a, Pla2g1b, Pla2g2a, Pla2g2d, Plaa, Plac8, Plac9, Plekhb2, Plekhf2, Plekhh1, Plekhj1, Plin2, Plin3, Plp2, Plscr1, Plvap, Plxdc2, Plxnb1, Pmp22, Pnpla2, Polr2m, Pon3, Postn, Ppcdc, Ppp1ca, Ppp1r12a, Ppp1r18, Ppp1r3c, Ppp1r7, Ppp2r1a, Ppp2r5e, Ppp3ca, Ppp3r1, Ppp4r3b, Ppp5c, Prdm2, Prdx6, PRG1, Prkaa2, Prkce, Prkch, Prrc2c, Prss23, Prx, Psmb8, Psme1, Ptbp1, Ptbp3, Ptgds, Ptp4a2, Ptpn11, Ptprc, Ptprd, Ptprf, Ptprj, Pum1, Pxdn, Pycard, Pygm, Qki, Rab10, Rab11b, Rab14, Rab15, Rab1b, Rab27a, Rab3d, Rab5a, Rab5b, Rab6a, Rab7a, Rab8b, Rabl6, Rac2, Rai14, Ralgapa1, Ralgps2, Ramp2, Rapgef6, Rasa1, Rasgrf2, Rasgrp1, Rasip1, Rasl10b, Rassf7, Rb1cc1, Rbfox2, Rbfox3, Rbm14, Rbm25, Rbm39, Rbm5, Rbp1, Rbpms, Reln, Rere (PMID 19015723)
- Retnla, Rflnb, Rfng, Rgl2, Rgs17, Rgs4, Rhoj, Rig1, Rimbp2, Rims1, Rims2, Rin2, Riok3, Rnase3, Rnase4, Rnd3, Rnf208, Rnf213, Rnf227, Rora, Rps6ka5, Rspry1, Rsrp1, Rsu1, RT1-Ba, RT1-Da, RT1-Db1, Rt1-ec2, RT1-S3, RT1-T24-4, Rtn4, Rtn4r, Rtp4, Rufy2, Runx1, Runx1t1, Rusf1, Ryr2, S100a10, S100a11, S100a4, S100a6, S100a8, S100a9, S100g, S100pbp, S1pr2, Samd8, Sbf1, Scd2, Scgb1a1, Scgb3a1, Scn7a, Scnn1a, Scoc, Sdc1, Sec14l2, Sec14l3, Sec61a2, Secisbp2l, Sel1l, Selenbp1, Sema3c, Sema3g, Sema4f, Sema6a, Senp5, Septin3, Septin7, Serbp1, Serp1, Serpinb10, Serpinb1a, Serpinb6a, Serpinb9, Serping1, Serpinh1, Set, Setd3, Setd5, Sf3b1, Sf3b2, Sftpa1, Sftpb, Sftpc, Sftpd, Sgcb, Sgip1, Sgk1, Sgta, Sh2d4a, Sh3bgrl, Shc1, Shmt1, Shoc2, Siah1, Sik1, Sipa1l1, Skap2, Slain2, Slc13a5, Slc25a24, Slc29a1, Slc34a2, Slc39a4, Slc39a7, Slc44a2, Slc4a8, Slc66a3, Slco2a1, Slfn2, Slfn3, Slfn5, Slit3, Slitrk1, Slitrk3, Slu7, Smarca2, Smarca4, Smndc1, Snapc5, Sncb, Sncg, Snhg11, Snrnp200, Snx10, Snx12, Snx27, Snx4, Sobp, Socs2, Sorbs1, Sorcs3, Sox13, Sox17, Sox18, Sox4, Sp110, Spa17, Spart, Speg, Spint2, Spn, Sppl2a, Spryd3, Spsb1, Sqor, Srgn, Srp72, Sspn (PMID 19015723)
- Sst, Stac2, Stag1, Stat1, Stk17b, Stom, Stxbp1, Sugt1, Sult1a1, Surf4, Svil, Svop, Syn2, Syn3, Syngr2, Synj2, Syt4, Tacstd2, Tafa5, Tagln, Tagln2, Taok1, Tax1bp3, Tbl1x, Tbl1xr1, Tc2n, Tcf21, Tcf25, Tecpr1, Tek, Tenm2, Tent5a, Tes, Tgfb2, Tgfbr2, Tgm2, Tgoln2, Thbd, Thra, Thsd7a, Thy1, Tia1, Tiam1, Timp1, Timp2, Timp3, Tiparp, Tm9sf3, Tmbim6, Tmc4, Tmeff1, Tmem100, Tmem123, Tmem140, Tmem250, Tmem87b, Tmod3, Tmt1a, Tnik, Tnks, Tnnt2, Tnrc6a, Tnrc6b, Tns1, Tns2, Togaram1, Tollip, Tor1aip1, Tpm1, Tpm2, Tpm4, Tpmt, Tppp3, Tra2a, Trak2, Trim23, Trip10, Trmt9b, Trps1, Tsn, Tspan8, Ttc3, Ttc9c, Ttll7, Ttyh1, Twnk, Txnip, Tyrobp, Uaca, Uba5, Ube3a, Ubn2, Ubr4, Unc5b, Unc93b1, Uqcrc2, Vamp8, Vasp, Vat1, Vegfa, Vezt, Vill, Vim, Vipr1, Vof16, Vps41, Wac, Washc4, Wbp4, Wdr26, Wdr37, Wdr48, Wdr59, Wfdc1, Wfdc2, Wif1, Wipf1, Wnk1, Wwc1, Wwc2, Xdh, Lyve1, Xpo4, Ybx3, Ywhab, Zbtb41, Zc3h11a, Zc3h13, Zc3h15, Zcchc17, Zcchc8, Zdhhc20, Zfp36, Zfp36l1, Zfp462, Zfp628, Zfyve28, Zmym5, Zmynd8, Zfp771 (PMID 19015723)
- Afdn, Ankrd50, Aox3, Arap2, Bmyc, Btg1, C12h12orf43, Ccnl2, Ccnt2, Cd36, Cd38, Cdon, Cds2, Clp1, Cry2, Cuedc2, Cyp2d5, Dab2ip, Ddx5, Depdc5, Edrf1, Ell, Esco1, Siral1, Fam89b, Fbxl20, Fis1, Focad, Gstm1, H3c10, Hexd, Homez, Ifi47, Ift70a1, Ints3, Jam3, Kynu, Lad1, Lars1, Lin7c, Lmbr1l, Lpar6, Lpin1, Lsp1, Ly49si2, Med20, Mmachc, Mroh1, Mthfd2, Myo6, Naxd, Ndufb1, Nfrkb, Nfxl1, Nherf1, Nr1d1, Os9, Pelp1, Phgdh, Phlda1, Plxnb2, Polr1b, Prdx4, Prpf4b, Ptges2, Pusl1, Pxn, Rad54l2, Rela, Rnf220, Rnps1, Rps14, Sdc4, Selenoi, Slc28a2, Slco3a1, Sort1, Sppl3, Srsf5, Stx16, Tada2b, Tctn1, Tfcp2l1, Tfg, Tmem258b, Traf3ip3, Tsc22d3, Zfp652 (PMID 23034163)
- Eid3, Hmox1, Klhl36, Kpna4, Magea13, Mospd1, Nlrp14, Slc25a25, Strip2 (PMID 23869203)
- Msmb, Nkx3-1 (PMID 18220299)
- Cyp17a1 (PMID 32827888)
- Esr1 (PMID 22285353)
- Pgr (PMID 23410115)

Vinclozolin results in increased methylation of gene:
- Abcc8, Abhd3, Aco1, Acss2, Adamts19, Adcy9, Afm, Ahcy, Alk, Ankdd1a, Ankh, Ankrd46, Anks1b, Antxr1, Anxa13, Ap2s1, Apba1, Apba2, Arhgap21, Arhgap26, Arhgap42, Armc2, Atp2a3, Atp2c2, B3glct, Baz2a, Bdh1, Bpifb1, Bpifb5, C1qtnf6, C2cd4c, Cabcoco1, Cacna2d1, Camsap2, Ca10, Card19, Catspere, Drc12, Ccdc178, Ccdc88b, Cd4, Cdca3l1, Cdh13, Cdk15, Cdk5rap1, Celf6, Cep85l, Cfap44, Chid1, Chit1, Cldn34e, Clgn, Clip4, Cntn5, Cntn6, Coro2a, Cpne4, Cpq, Creb3l1, Crot, Crx, Ctbp2, Cubn, D2hgdh, Dctpp1, Ddr2, Ddx59, Dele1, Des, Dip2a, Dip2b, Dnah17, Dnajc8, Dner, Dpm1, Dppa4, Dtnb, Dusp15, Echs1, Ehbp1, Eif2b2, Elfn1, Emid1, Enpp1, Epas1, Epha5, Epha6, Eps15l1, Eps8, Esr1, Eva1c, Evi5l, Exd2, Exoc3, Fam13c, Dipk1b, Fau, Fbln2, Fcgr2a, Fcrl1, Fcrl2, Fgf1, Fhdc1, Fhod3, Fig4, Fkbp10, Flacc1, Fndc3a, Fndc7, Focad, Fstl4, Fubp3, Fut8, Gabbr2, Gabra5, Galk2, Gas2l1, Drc4, Gcnt7, Gimap4, Gimap9, Gipc2, Gldc, Glmn, Gnrhr, Gpnmb, Gpr101, Gpr149, Gpr162, Gpr173, Gria2, Grik4, Grip1, Grm8, Gss, Gsta4, Gucy2f, Gucy2g, Hacd1, Haus5, Hcrtr1, Helb, Herc2, Hjv, Hmces, Hnf4g, Hps3, Hs3st6, Hsd17b11, Hsd17b13 (PMID 31079544)
- Htr4, Ikzf3, Drc11, Irx6, Itch, Itga2, Itga5, Itih3, Itih4, Jade3, Kcnh8, Kcnj3, Kcnk2, Kcnn1, Kcnq1, Kif14, Kif3b, Kif6, Klc1, Klhdc1, Klrg1, Lama3, Lhx9, Limk2, Lmo7, Lmx1b, Lrp1b, Lrrc14b, Lrrc28, Lrrk1, Lst1, Ltb, Maml2, Mbd3l2, Mccc2, Megf11, Mir187, Mir6314, Mitf, Mmp16, Mocs3, Mtbp, Mtnr1a, Mycbp2, Myl6b, Myo5c, Nav2, Ncam1, Ncr3, Ndufs4, Nedd4l, Nherf4, Nlrc5, Nlrp3, Nlrx1, Nod1, Npnt, Nr1i3, Nr3c2, Nt5c3b, Nup188, Nup35, Oacyl, Ociad1, Ogfr, Opcml, Or10al6, Or51t1, Or52ab2b, Or8b101b, Orai2, Otog, P3h4, Parp10, Pcdh15, Pcp4, Pcp4l1, Pde4d, Pde4dip, Pdia5, Pex11g, Pex7, Pgbd5, Pgm5, Phax, Phf14, Phf21a, Pirb, Pknox2, Plbd1, Plcg2, Plec, Pnma8b, Pofut1, Pop1, Potem, Pou2f2, Pou2f3, Ppa2, Ppp2r2b, Prex1, Prmt8, Prr36, Prtg, Ptafr, Ptgr1, Ptprd, Ptprk, Rab15, Rab17, Rab3c, Rasa3, Rasl10a, Rbak, Rbms2, Rec114, Reg1a, Reg3a, Reln, RGD1563302, Rhbdd3, Rida, Rn45s, Rn5s, Rnf185, Rph3al, Rps6ka4, RT1-CE1, RT1-CE3, RT1-CE4, Rtf2, Rtn4rl1, Runx2, Rusc2, Sart1, Saxo5, Scel, Scn11a, Sdk1, Senp17, Sfmbt2, Sgcd, Sh3bp4, Shc2, Shc4, Slc10a7, Slc12a7, Slc17a8, Slc24a2, Slc27a2 (PMID 31079544)
- Slc28a1, Slc44a5, Slc4a4, Slc4a8, Slc9a1, Slco1a6, Smim3, Snap91, SNORA17, Snora55, Snora70, Snx8, Sorcs3, Spag16, Spata31, Spata31f1, Spink4, Spmip10, Sptbn1, Srbd1, Src, Sstr3, St6galnac3, Stat5b, Steap3, Stmn1, Stxbp4, Styxl1, Suclg2, Taok3, Tbl1x, Tcf20, Tecta, Thsd7b, Thumpd2, Meak7, Tlr13, Tmc1, Tmc3, Tmco2, Slc9d1, Tmem117, Tmem120a, Tmem130, Tmem131, Tmem132d, Tmem192, Tmem63a, Tnfrsf11a, Tom1, Top1mt, Tp53bp2, Trim14, Tsga10ip, Tshr, Tsnax, Tspan11, Tspan18, Ttc23, Ttk, Ttll9, Twsg1, Tyr, Uaca, Ubac2, Uevld, Urm1, Usp43, Ust, Vil1, Vom1r32, Vom2r42, Vps13c, Wdfy4, Wnt16, Zbtb34, Zbtb7c, Zc3hav1, Zfhx3, Zfp449, Zfp483, Zfp516, Zfp64, Zfp652, Zfp710, Zfp771, Zfp819 (PMID 31079544)
- 2700097O09Rikl, Abcc4, Acsl4, Actr3, Actrt2, Adam23, Adgra3, Adgrf2, Adgrl2, Adgrl4, Adig, Adra1d, Afg2a, Aggf1, Aipl1, Ak5, Akap14, Alg6, Amh, Anapc4, Aopep, Ap1ar, Arhgap15, Arhgap31, Arhgap4, Arhgef11, Arid5b, Asb12, Aspn, Astn2, Atosa, Atrx, Avpr2, B9d1, Baiap2l1, Bcl2l10, Bclaf1, Blnk, Bltp3b, Bmal1, Bpifc, Btnl9, C15h14orf93, Calu, Camk1g, Card9, Catsper2, Ccdc177, Ccdc59, Ccdc69, Cd109, Cd163, Cd2ap, Cdh12, Cdh7, Cdk5rap2, Cemip, Cenpi, Cenpp, Cfap43, Chchd6, Chd1, Chd4, Chl1, Chrd, Chsy1, Clasp1, Clcn4, Clcn5, Cldn3, Clec2m, Clip1, Cnbd1, Col9a1, Creb5, Crk, Ctsb, Cystm1, Dennd1b, Dennd3, Dip2c, Dis3l2, Dmd, Dmrt1, Dmxl2, Dnah12, Dnaja3, Dnlz, Dot1l, Doxl2, Dpp10, Dpp6, Dpysl3, Eda, Egfr, Elavl2, Emc3, Enox2, Eomes, Epb41l3, Esrrb, Etv5, Exoc6, Ext1, Fancd2, Fap, Fbxo31, Fer1l6, Fhip1b, Flcn, Foxp1, Gap43, Glcci1, Gnaq, Gnpda1, Gpr37, Gprc5d, Gpsm1, Grhl3, Gria4, Grid2, Grin2a, Grin2b, Gtf2h2, Gtf2ird1, Gucy1a2, Hk2, Hoatz, Ica1, Ids, Igf1r, Il1rapl2, Il21r, Iqgap1, Iqsec1, Irgc, Irgm, Jsrp1, Kcnd3, Kcnh7, Kcnj13, Kcnv1, Kctd13, Kdm7a, Khdrbs2, Kif3c, Klf7, Lhfpl1, Lmo3, Lpar3 (PMID 31682807)
- Lrrc41, Lrrc4c, Lrrc7, Lrrc71, Ltbp2, Man1a1, Map1lc3b, Map3k3, Mapk7, Mapkap1, Marchf11, Marf1, Mcm9, Mcph1, Mctp1, Mctp2, Megf9, Mei4, Mettl25, Mfn2, Mga, Mgam, Mgat5b, Mical2, Mir34b, Mir34c, Mir484, Mkks, Mrps22, Mrps6, Msi2, Msl2, Myo1b, Myo3a, Myt1l, Nat1, Nat2, Nbas, Nckap5, Ndc1, Nek10, Nell2, Nepn, Neurod6, Nf1, Nid2, Nkap, Nkd2, Nod2, Nol10, Nop58, Ntsr2, Numa1, Ocln, Ogdhl, Olfm2, Opn1sw, Or1e18, Or4k48b, Or5h17, Or7e174, Or8d6, Or8g26c, Ovol3, P22k15, Papss1, Pdcd1, Pde12, Pde1c, Pdlim4, Pdzrn3, Pear1, Pfdn1, Pfkfb2, Pgam1, Pgap1, Phex, Pias1, Pik3c2a, Pimreg, Plat, Plcb1, Plcb4, Plekhj1, Plscr1, Pms1, Polr2i, Polr2m, Pou3f4, Ppef1, Ppid, Ppip5k1, Ppp1r16b, Ppp2r3a, Prkaa2, Prkd2, Prl8a5, Prss12, Prss38, Psmb5, Ptpra, Ptprf, Ptprm, Pvalb, Rab11a, Rab36, Rabgap1l, Ranbp9, Rasgrf1, Rb1, Rcan2, Rere, Rfk, Rgsl1, Rhbdd1, Rhbdl3, Rhoxf2b, Rnf121, Rnf14, Rptor, Rsph14, Rsph4a, Rtkn2, Rtraf, Ryr3, Samd3, Samd4a, Samd8, Samtor, Satb1, Scfd2, Sf3a2, Sfswap, Sgms2, Sh3rf2, Shb, Sil1, Slc25a51, Slc30a4, Slc35b4, Slc35f1, Slc35f5, Slc43a3, Slc7a8, Slc9a9, Smap1, Smarca2, Sned1, Sntb1, Spint2 (PMID 31682807)
- Sptlc3, Srgap3, Srp54a, Ssmem1, St7, Stat4, Stim1, Stk32a, Stpg1, Stpg2, Strc, Strn4, Sulf1, Sult1b1, Svil, Syt17, Taco1, Tbcb, Tcf7l1, Tead1, Tfrc, Tifa, Tlk1, Tll1, Tmem132c, Tmem164, Tmem270, Tmem35a, Tmem39a, Tmem67, Tmprss11f, Tnc, Tnik, Tnip1, Trib2, Trim25, Trim27, Trpm3, Trpm8, Tspan32, Ttc21b, Txlng, Ube2v2, Ubn2, Ucma, Uggt1, Ugt2a3, Umps, Upf2, Urb2, Uso1, Usp15, Usp25, Usp45, Utp15, Vcp, Vkorc1l1, Vom1r45, Vom1r80, Vps33a, Vps53, Wdr25, Wdr27, Wdr33, Wdr62, Yeats2, Yipf1, Ypel2, Ywhaq, Zfp143, Zhx2, Zswim6 (PMID 31682807)
- Cd244, Ces1d, Clmp, Cwc15, Dab1, Eif3e, Gabrg3, Kank1, Kdm4d, Kiaa1328, Luzp2, Ly9, Map3k5, Mbp, Me1, Mtif2, Ogfod3, Or10ap2-ps1, Or52h1, Or52h2, Pkp4, Prorsd1, Rgs7, Rnf170, Skap1, Sntg1, Zfp407 (PMID 30207508)

Vinclozolin results in decreased methylation of gene:
- Abca13, Abhd16a, Abhd6, Acss1, Adam18, Aff4, Agap3, Akr1c2, Akr1e2, Aldh9a1, Alpk1, Ankrd6, Arhgef9, Ark2c, Atg4a, Bag2, Bet1, Bicdl1, Bmp7, Bpifb5, Cacna1a, Cacna2d2, Cacna2d3, Camk2d, Capn13, Card10, Ccdc80, Ccl25, Cdc6, Cdk5rap1, Cdkal1, Cep78, Chd3, Cib1, Cited2, Cox7a2l, Cpn2, Csmd3, Csnk2b, Cyp3a18, Dab1, Defb1, Diaph2, Disc1, Disp1, Dkk2, Dnm3, Dpf3, Dpysl4, Dync1h1, Efcab7, Epx, Errfi1, Etv5, Ezr, Faim, Fam120c, Fam161b, Fam163a, Cyria, Fbxo47, Flt1, Fmnl1, Gbx1, Gnai3, Gnat2, Gpat3, Gpr176, Grid1, Grk5, Grxcr1, Gsta6, Gstm5l, Hace1, Hdac4, Hhat, Hpcal1, Hps4, Hrh3, Idi2l2, Ido1, Il1r1, Ipo5, Drc11, Iqgap1, Itga4, Itga9, Kank4, Kat8, Kcnip1, Kcnj12, Kifap3, Lama3, Leap2, Limk1, Lpo, Lrba, Lrch1, Ly6g5b, Ly6g5c, Maml2, Mark4, Mcoln3, Mcub, Med6, Mertk, Mfng, Mill1, Mir664-2, Mkrn2, Mkrn2os, Mpo, Mpp4, Msgn1, Mtg2, Muc17, Mycbp2, Myo7b, N4bp1, Ncf4, Ndst4, Ndufb3, Nedd4l, Nell1, Nlgn1, Nlrp5, Nsd2l1, Ntng1, Nudt3, Ocstamp, Or11g24, Or4c105b, Or4d2, Or4d2b, Paqr5, Pcnx2, Pdss2, Phactr2, Phf20l1, Pias2, Pirt, Pla2g12a, Polq, Ppid-ps1, Prkacb, Prkcz, Prp2l1, Prss36, Prss8, Ptpra (PMID 31079544)
